KIF2A (kinesin heavy chain member 2A)
Signalling relations curated in SPIKE. Organism: Homo sapiens.

Interacts with: SIAH1 (IP) [PMID 16713569]